4-oxopentanoyl-CoA (cpd33294) in ModelSEED biochemistry

formula C26H38N7O18P3S, charge -4, mass 861.604; SMILES CC(=O)CCC(=O)SCCNC(=O)CCNC(=O)[C@H](O)C(C)(C)COP(=O)([O-])OP(=O)([O-])OC[C@H]1O[C@@H](n2cnc3c(N)ncnc32)[C@H](O)[C@@H]1OP(=O)([O-])[O-]; InChIKey UUFOEMCHDIGFDX-ZMHDXICWSA-J

Synonyms: levulinoyl-CoA

MetaCyc CPD-20681

Formed in:
- ATP + CoA + 3-acetylpropionic acid <=> PPi + AMP + 4-oxopentanoyl-CoA (rxn42333, EC 6.2.1.2)
- NAD-P-OR-NOP + 4-hydroxypentanoyl-CoA <=> H+ + NADH-P-OR-NOP + 4-oxopentanoyl-CoA (rxn47064, EC 1.1.1.M44)